Curated chemical-gene interactions, Comparative Toxicogenomics Database
Organism: Bungarus fasciatus

Effects on cell and tissue processes:
- the compound results in decreased phospholipase A2 activity (PMID 27571102)

Compound: varespladib methyl (MeSH C545088)
